# CD1503 regulon

Organism: Clostridium bartlettii DSM 16795
Source: RegPrecise 3
Regulator type: Transcription factor
Size: 3 genes in 1 operons
Method: comparative genomics reconstruction; positions are relative to the first gene's start codon

Regulated operons:
- CD1503-lp_2743-lp_2744. Site: TATGGTTAATTACTTGAGTAACTAACTATA at -45 (score 7.3). Genes: CD1503 (CLOBAR_01627): Transcriptional regulator, GntR family; lp_2743 (CLOBAR_01628): ABC-type multidrug transport system, ATPase component; lp_2744 (CLOBAR_01629): ABC-type multidrug transport system, permease component.

Biological process: Multidrug resistance; Multidrug efflux
Regulator family: GntR/Others
Regulator locus tag: CLOBAR_01627
Regulog: CD1503 - Clostridia-2
